AT4G31420 regulon
Arabidopsis thaliana, AGRIS AtRegNet

Regulator gene: Zinc finger protein 622

Targets (1):
- MYB46 (AT5G12870), myb domain protein 46: direct, Taylor-Teeples et al. 2014, PMID 25533953
